One subsystem of Published model iRS1563, a genome-scale metabolic model of Zea mays: 14 reactions and 38 genes.
The model file names no subsystems; reactions are grouped by the subsystem or pathway that their identifiers have in BiGG, VMH, KEGG or MetaCyc, so a group may be only a fragment of its pathway.

- H2O + NADP+ + 2,5-Dioxopentanoate <=> NADPH + 2-Oxoglutarate + 2 H+ in the cytoplasm. 2,5-dioxopentanoate:NADP+ 5-oxidoreductase, encoded by LOC100283590.
- UTP + H+ + D-Glucose 1-phosphate => Diphosphate + UDP-glucose in the cytoplasm. UTP:alpha-D-glucose-1-phosphate uridylyltransferase, no gene assigned.
- H2O + NAD+ + UDP-glucose => NADH + 4 H+ + UDP-glucuronate in the cytoplasm. UDP-glucose:NAD+ 6-oxidoreductase, encoded by ACR35772.
- D-Xylose <=> D-Xylulose in the cytoplasm. D-xylose aldose-ketose-isomerase, encoded by LOC103643134.
- ATP + D-Xylulose <=> ADP + 2 H+ + D-Xylulose 5-phosphate in the cytoplasm. ATP:D-xylulose 5-phosphotransferase, encoded by LOC100274471 or LOC103651012.
- NAD+ + D-Arabitol <=> NADH + H+ + D-Xylulose in the cytoplasm. D-arabinitol:NAD 4-oxidoreductase, no gene assigned.
- NAD+ + 2-Dehydro-3-deoxy-D-gluconate <=> NADH + H+ + (4S)-4,6-Dihydroxy-2,5-dioxohexanoate in the cytoplasm. 2-Dehydro-3-deoxy-D-gluconate:NAD+ 5-oxidoreductase, encoded by LOC541913.
- H2O + Pectin => Methanol + Pectate in the cytoplasm. Pectin pectylhydrolase, encoded by GRMZM2G076673.
- L-Ribulose 5-phosphate <=> L-Xylulose 5-phosphate in the cytoplasm. L-ribulose-5-phosphate 3-epimerase; L-xylulose 5-phosphate 3-epimerase, encoded by LOC541877.
- H2O + (4R,5S)-4,5,6-Trihydroxy-2,3-dioxohexanoate <=> CO2 + L-Xylonate in the cytoplasm. rxn03111, encoded by LOC100286018.
- H2O + (4R,5S)-4,5,6-Trihydroxy-2,3-dioxohexanoate <=> CO2 + L-Lyxonate in the cytoplasm. rxn03274, no gene assigned.
- NAD+ + D-Arabitol <=> NADH + H+ + D-Ribulose in the cytoplasm. D-arabinitol:NAD+ 2-oxidoreductase (D-ribulose-forming), encoded by LOC100383599 and LOC100381818 and LOC100383599 and LOC100383599 and AC191387.3_FG009.
- H2O + Digalacturonate => 2 D-Galacturonate in the cytoplasm. rxn05122, encoded by LOC100285440.
- NADP+ + L-Galactonate => NADPH + H+ + D-Galacturonate in the cytoplasm. rxn07491, encoded by (LOC100501810 or AC209987.4_FG002 or LOC103635008 or LOC100194166 or LOC100194166 or LOC103636404 or LOC103635008 or LOC100384722 or LOC100194166 or LOC100194166 or LOC100194166 or LOC100194166 or LOC100194166 or LOC100194166 or LOC100194166 or LOC100194166 or LOC100194166 or LOC100194166 or LOC100194166 or LOC100194166 or LOC100194166 or LOC100194166 or LOC100194166 or LOC100193331 or LOC100194166 or LOC100281654 or LOC100194166 or LOC100194166 or LOC100194166 or GRMZM2G058925 or LOC100280087 or LOC103635008 or LOC103638801 or LOC103638801 or LOC103632819 or GRMZM2G013357 or GRMZM2G013357 or GRMZM2G013357 or GRMZM2G013357 or GRMZM2G013357 or GRMZM2G013357 or GRMZM2G013357 or GRMZM2G013357 or GRMZM2G013357 or LOC100193602 or LOC100193602 or LOC100272666 or LOC100126887 or LOC100501739 or LOC103635008 or LOC103635008 or LOC100194166 or LOC100194166 or LOC100194166 or LOC100194166 or GRMZM2G013357 or LOC100193331 or LOC103635008 or LOC100273063 or GRMZM2G013357 or LOC100194166 or LOC100273463) or AC205536.3_FG003 or LOC100191305 or LOC103646156 or AC210173.4_FG005 or LOC100384722 or N/A or LOC100193331 or GRMZM2G012966.

Genes: LOC100283590, ACR35772, LOC103643134, LOC541913, LOC100274471, LOC103651012, GRMZM2G076673, LOC541877, LOC100286018, LOC100383599, LOC100381818, AC191387.3_FG009, LOC100285440, LOC100501810, AC209987.4_FG002, LOC103635008, LOC100194166, LOC103636404, LOC100384722, LOC100193331, LOC100281654, GRMZM2G058925, LOC100280087, LOC103638801, LOC103632819, GRMZM2G013357, LOC100193602, LOC100272666, LOC100126887, LOC100501739, LOC100273063, LOC100273463, AC205536.3_FG003, LOC100191305, LOC103646156, AC210173.4_FG005, N/A, GRMZM2G012966

Subsystem: Pentose and glucuronate interconversions